UCK2 (Homo sapiens): relations recorded in Recon X
The pairs below are inferred automatically from reactions and complexes. Any citations are for those, not for the pair itself.

UCK2 catalyses a step that follows the step catalysed by CDA [PMID 7923172, 8001985, 8422236, 8812458, 11306702, 12199906 and 2 more]; FDFT1 [PMID 1318747, 1527001, 7864626, 8509416, 10449533]; HMGCR [PMID 9923963, 11306702]; NME1 [PMID 1527001, 7864626, 8509416, 10449533, 11108725, 17180682]; NME1-NME2 [PMID 1527001, 7864626, 8509416, 10449533, 11108725, 17180682]; NME2 [PMID 1527001, 7864626, 8509416, 10449533, 11108725, 17180682]; NME3 [PMID 1527001, 7864626, 8509416, 10449533, 11108725, 17180682]; NME4 [PMID 1527001, 7864626, 8509416, 10449533, 11108725, 17180682]; NME5 [PMID 1527001, 7864626, 8509416, 10449533, 11108725, 17180682]; NME6 [PMID 1527001, 7864626, 8509416, 10449533, 11108725, 17180682]; NME7 [PMID 1527001, 7864626, 8509416, 10449533, 11108725, 17180682]; PKLR [PMID 1527001, 7864626, 8509416, 10449533, 11108725, 17180682]; PKM [PMID 1527001, 7864626, 8509416, 10449533, 11108725, 17180682]; SLC28A2 [PMID 8812458, 11306702, 12199906, 12856181]; SLC28A3 [PMID 8812458, 11306702, 12199906, 12856181]; SLC29A1 [PMID 8812458, 10722669, 11306702, 12199906, 12838422, 14607828]; SLC29A2 [PMID 8812458, 10722669, 11306702, 12199906, 12838422]; SLC29A3 [PMID 2925670, 8812458, 11306702, 12199906, 12838422, 15701636]; UPP2 [PMID 7488099, 8812458, 11278417, 11306702, 12084455, 12199906 and 1 more].
UCK2 catalyses a step that precedes the step catalysed by AK5 [PMID 10215863]; CDIPT [PMID 2425833]; CMPK1 [PMID 8812458, 10462544, 11306702, 11912132, 12199906]; HMGCR [PMID 9923963, 11306702]; NME1 [PMID 1527001, 7864626, 8509416, 10449533, 11108725, 17180682]; NME1-NME2 [PMID 1527001, 7864626, 8509416, 10449533, 11108725, 17180682]; NME2 [PMID 1527001, 7864626, 8509416, 10449533, 11108725, 17180682]; NME3 [PMID 1527001, 7864626, 8509416, 10449533, 11108725, 17180682]; NME4 [PMID 1527001, 7864626, 8509416, 10449533, 11108725, 17180682]; NME5 [PMID 1527001, 7864626, 8509416, 10449533, 11108725, 17180682]; NME6 [PMID 1527001, 7864626, 8509416, 10449533, 11108725, 17180682]; NME7 [PMID 1527001, 7864626, 8509416, 10449533, 11108725, 17180682]; PKLR [PMID 1527001, 7864626, 8509416, 10449533, 11108725, 17180682]; PKM [PMID 1527001, 7864626, 8509416, 10449533, 11108725, 17180682]; SLC35A1 [PMID 9010752, 9644260, 12759756]; SLC35A2 [PMID 8812458, 8889805, 9010752, 9399569, 9562625, 11306702 and 2 more]; SLC35A3 [PMID 1730575, 3093474, 8812458, 10393322, 11306702, 12199906 and 3 more]; SLC35B4 [PMID 1730575, 3093474, 8812458, 10393322, 11306702, 12199906 and 3 more]; SLC35D1 [PMID 8812458, 11306702, 11322953, 12199906]; SLC35D2 [PMID 1730575, 3093474, 8812458, 10393322, 11306702, 12199906 and 3 more].
UCK2 controls consumption of cytidine [PMID 195585, 11306702, 12199906, 14609716, 15130468]; presqualene diphosphate(3-) [PMID 1527001, 7864626, 8509416, 10449533]; squalene [PMID 1527001, 7864626, 8509416, 10449533]; uridine [PMID 195585, 8812458, 11306702, 12199906, 14609716, 15130468].
UCK2 controls production of cytidine 5'-monophosphate(2-) [PMID 195585, 11306702, 12199906, 14609716, 15130468]; presqualene diphosphate(3-) [PMID 1527001, 7864626, 8509416, 10449533]; squalene [PMID 1527001, 7864626, 8509416, 10449533]; uridine 5'-monophosphate(2-) [PMID 195585, 8812458, 11306702, 12199906, 14609716, 15130468].